# GPBAR1
Organism: Homo sapiens
Identifier: Q8TDU6
Protein name: G protein-coupled bile acid receptor 1

Regulation collected from pathway and interaction resources:
- 10133 acts on GPBAR1 [Guide2Pharma; PMID 12419312]
- 221493 acts on GPBAR1 [Guide2Pharma; PMID 12419312]
- 222528 acts on GPBAR1 [Guide2Pharma; PMID 12419312]
- 9903 acts on GPBAR1 [Guide2Pharma; PMID 12419312]

Intercellular roles and location: cell surface, extracellular, intracellular, plasma membrane, plasma membrane transmembrane, receptor, transmembrane